Caption: Events in plant evolution are noted on the left and the acylsugar biosynthetic pathway developments are noted on the right of the timeline. Tri-acylsugars produced by Salpiglossis and tomato ASAT1,2,3 enzymes are shown with the chain color corresponding to the color of the enzyme that adds the chain. Images obtained from Wikimedia Commons under Creative Commons CC BY-SA 3.0 license. We note that both Salpiglossis and Tomato ASAT activities exist in the current time, and Salpiglossis is not ‘ancestral’. We use the word ‘lineages’ (eg: Salpiglossis lineage) to refer to the branch leading up to the currently existing (extant) species.
Paper: Evolutionary routes to biochemical innovation revealed by integrative analysis of a plant-defense related specialized metabolic pathway. Gaurav D Moghe, et al. eLife. 2017;6:e28468. PMC5595436, F8
Pathway figure: Proposed model for evolution of acylsugar biosynthesis over 100 million years
